MNXR165934: starch synthase

Reaction: [(1->4)-alpha-D-glucosyl](n) (MNXM1088979) + ADP-alpha-D-glucose (MNXM1105977) = [(1->4)-alpha-D-glucosyl](n+1) (MNXM1088981) + ADP (MNXM40333)
Not balanced or not checked.
Compounds:
- [(1->4)-alpha-D-glucosyl](n) (MNXM1088979; rheaP:9584)
- ADP-alpha-D-glucose (MNXM1105977; chebi:57498), C16H23N5O15P2, charge -2, SMILES NC1=NC=NC2=C1N=CN2[C@@H]1O[C@H](COP(=O)([O-])OP(=O)([O-])O[C@H]2O[C@H](CO)[C@@H](O)[C@H](O)[C@H]2O)[C@@H](O)[C@H]1O
- [(1->4)-alpha-D-glucosyl](n+1) (MNXM1088981; rheaP:9587)
- ADP (MNXM40333; chebi:456216), C10H12N5O10P2, charge -3, SMILES NC1=NC=NC2=C1N=CN2[C@@H]1O[C@H](COP(=O)([O-])OP(=O)([O-])[O-])[C@@H](O)[C@H]1O
EC numbers: 2.4.1.21 (starch synthase)

The same reaction in each source database:
- Rhea 18189: [(1->4)-alpha-D-glucosyl](n) + ADP-alpha-D-glucose = [(1->4)-alpha-D-glucosyl](n+1) + ADP + H(+)
